Organism: Homo sapiens

Complexes listed under this subunit:
[this subunit] x2 [PDB; PDB:8jl1, PDB:8tu9, PDB:8jl4, PDB:8vlu, PDB:8w4a, PDB:8vli, PDB:8vlv, PDB:8vly]

Subunit: HGSNAT